MNXR132984: 6-phosphofructo-2-kinase

Reaction: L-Sorbose 6-phosphate + ATP = L-Sorbose 2,6-bisphosphate + ADP
Not balanced or not checked.
Compounds:
- L-Sorbose 6-phosphate (MNXM164873; sabiorkM:20856), C6H13O9P, charge 0, SMILES O=C(CO)[C@@H](O)[C@H](O)[C@@H](O)COP(=O)(O)O
- ATP (MNXM3; chebi:30616), C10H12N5O13P3, charge -4, SMILES NC1=NC=NC2=C1N=CN2[C@@H]1O[C@H](COP(=O)([O-])OP(=O)([O-])OP(=O)([O-])[O-])[C@@H](O)[C@H]1O
- L-Sorbose 2,6-bisphosphate (MNXM168187; sabiorkM:20855)
- ADP (MNXM40333; chebi:456216), C10H12N5O10P2, charge -3, SMILES NC1=NC=NC2=C1N=CN2[C@@H]1O[C@H](COP(=O)([O-])OP(=O)([O-])[O-])[C@@H](O)[C@H]1O
EC numbers: 2.7.1.105 (6-phosphofructo-2-kinase)

The same reaction in each source database:
- SABIO-RK 6839: ATP + L-Sorbose 6-phosphate = ADP + L-Sorbose 2,6-bisphosphate
